SLC28A3 (Homo sapiens): relations recorded in PathBank
These relations were computed from reaction records, so a cited paper may support only one of the underlying steps.

SLC28A3 catalyses a step that follows the step catalysed by SCN5A; SCNN1A; SCNN1B; SCNN1D; SCNN1G; SLC12A1 [PMID 7629105, 8640224, 10617769, 12657561, 12739168, 12856181]; SLC12A3; SLC1A1; SLC38A4; SLC3A2; SLC5A5 [PMID 1372904, 2490366, 7537337, 7789985, 8063771, 8559252 and 9 more]; SLC6A20; SLC7A6; SLC7A7; SLC8A1; SNTA1; SNTB1; SNTB2.
SLC28A3 catalyses a step that precedes the step catalysed by CHRNA4; CHRNB2; SCN10A; SCN1B; SCN5A; SCNN1A; SCNN1B; SCNN1D; SCNN1G; SLC12A1 [PMID 7629105, 8640224, 10617769, 12657561, 12739168, 12856181]; SLC12A3; SLC1A1; SLC38A4; SLC3A2; SLC6A2 [PMID 12719981, 12856181]; SLC6A20; SLC6A3 [PMID 12719981, 12856181]; SLC6A4 [PMID 12719981, 12856181]; SLC7A6; SLC7A7; SLC8A1; SLC9A1 [PMID 2536298, 2581505, 7631746, 7759094, 8199403, 8595899 and 4 more]; SNTA1; SNTB1; SNTB2.